# PLCH1 (1-phosphatidylinositol 4,5-bisphosphate phosphodiesterase eta-1, Q4KWH8), Homo sapiens

Lipid metabolism enzyme curated in SwissLipids (SLP:000000940). Curated reactions: 1.

1. H2O + 1,2-diacyl-sn-glycero-3-phospho-1D-myo-inositol-4,5-bisphosphate => 1D-myo-inositol 1,4,5-trisphosphate + 1,2-diacyl-sn-glycerol + H+ (RHEA:33180)